TRA2B (transformer 2 beta homolog (Drosophila))
Signalling relations curated in SPIKE. Organism: Homo sapiens.

- Upstream: MYC activates (+) TRA2B by transcription regulation. MYC putative target genes [Zeller 2006, PMID 17093053]
- Interacts with: YWHAG (Y2H) [PMID 15324660, 17145710]; YWHAZ (Y2H) [PMID 15324660, 17145710, 17353931]; IVNS1ABP (IP) [PMID 16169070]; RNPS1 (Y2H) [PMID 17145710, 17353931]; SF3A2 [PMID 17332742]; LUM (IP) [PMID 16169070]